EC 1.14.13.7, phenol 2-monooxygenase (SABIO-RK enzyme)
Other names: phenol,NADPH:oxygen oxidoreductase (2-hydroxylating); phenol hydroxylase; phenol o-hydroxylase
Class: Oxidoreductases > Acting on paired donors with incorporation of molecular oxygen > With NADH or NADPH as one donor, and incorporation of one atom of oxygen

Reactions measured:
- 2 NADH + 2 H+ + O2 <-> 2 NAD+ + 2 H2O
- H+ + NADPH + O2 + Phenol <-> H2O + NADP+ + Catechol
- H+ + NADPH + O2 + Toluene <-> H2O + NADP+ + o-Cresol
- H+ + NADPH + O2 + Toluene <-> H2O + NADP+ + 3-Cresol
- H+ + NADPH + O2 + 3-Cresol <-> H2O + NADP+ + 2,3-Dihydroxytoluene
- H+ + NADPH + O2 + 4-Cresol <-> H2O + NADP+ + 2,3-Dihydroxytoluene
- H+ + NADPH + O2 + o-Cresol <-> H2O + NADP+ + 2,3-Dihydroxytoluene
- H+ + NADPH + O2 + Resorcinol <-> H2O + NADP+ + Benzene-1,2,4-triol
- NAD+ + Reduced FMN <-> NADH + H+ + Riboflavin-5-phosphate
- H+ + NADPH + O2 + Hydroquinone <-> H2O + NADP+ + Benzene-1,2,4-triol
- NADH + H+ + 2,6-Dichloroindophenol <-> NAD+ + Reduced 2,6-dichlorophenolindophenol
- NADH + H+ + 3-Acetylpyridine-adenine dinucleotide <-> NAD+ + Reduced 3-acetylpyridine-adenine dinucleotide
- NADH + H+ + FAD <-> NAD+ + FADH2
- NADH + H+ + Riboflavin <-> NAD+ + Reduced riboflavin
- H+ + NADPH + FAD <-> NADP+ + FADH2